POU3F2
Organism: Homo sapiens
Identifier: P20265
Protein name: POU domain, class 3, transcription factor 2

Regulation collected from pathway and interaction resources:
1. MAPK14 (Mitogen-activated protein kinase 14) acts on POU3F2 [PhosphoSite; PMID 30804224]
2. POU3F2 (POU domain, class 3, transcription factor 2) activates POU3F2 [HPRD, Lit-BM-17, SIGNOR; PMID 11029584]
3. POU3F4 (POU domain, class 3, transcription factor 4) activates POU3F2 [HPRD, SIGNOR; PMID 9105675]
4. PRKACA (cAMP-dependent protein kinase catalytic subunit alpha) acts on POU3F2 [PhosphoSite, iPTMnet; PMID 17543985]
5. SOX9 (Transcription factor SOX-9) represses transcription of POU3F2 [TRRUST, DoRothEA confidence D; PMID 15896776]
6. hsa-miR-211 targets the mRNA of POU3F2 [miRTarBase; PMID 21435193]
7. Phosphorylation at Ser91 by MAPK14 [PhosphoSite]
8. Phosphorylation at Ser96 by MAPK14 [PhosphoSite]
9. Phosphorylation at Ser360 by PRKACA [PhosphoSite]
10. Phosphorylation at Thr440 by MAPK14 [PhosphoSite]
11. Binding partners, no direction known: EP300 [HPRD, IntAct, Lit-BM-17; PMID 11029584]; GTF2B [HPRD, SPIKE; PMID 11029584]; PAX3 [Lit-BM-17, SPIKE; PMID 11029584]; PQBP1 [HPRD, Lit-BM-17, MPPI, SPIKE; PMID 10332029, 16713569]; SOX10 [HPRD, Lit-BM-17; PMID 11029584]; TBP [HPRD, Lit-BM-17, SPIKE; PMID 11029584]

Intercellular roles and location: intracellular